SynGO synapse annotation of ACTB
Organism: Homo sapiens
Type: Gene Ontology causal activity model
Rationale: The authors use a fluorescently labeled overexpression of human b-actin to study the dynamics (G-actin/F-actin transitions) of the actin cytoskeleton in dendritic spines. As inferred by the curator and based on the author's intent it is derived that the b-actin gene provides the structural basis of the F-actin skeleton at the postsynapse.. Experimental description: The annotation of ACTB is made against the human protein since a human OE protein was used; the neurons used were of rat origin.

Annotated activities:
1. activity of ACTB [cell-based assay, confocal microscopy, over expression analysis: PMID 18341992]
   occurs in: postsynaptic actin cytoskeleton (part of glutamatergic synapse (part of hippocampal formation)) [PMID 18341992]

Gene products: ACTB